# Glibenclamide Action Pathway (SMP0000460, PW000434)

Organism: Homo sapiens
Category: Metabolite Pathway / Drug Action

## Description
Glibenclamide is a sulfonylurea drug used in the treatment of type 2 diabetes. Glibenclamide acts on pancreatic beta-cells to stimulate insulin secretion. Under physiological conditions, insulin secretion from beta-cells is mediated by elevated glucose concentration in the blood. Glucose enters the cell via GLUT2 (SLC2A2) transporters. Once inside the cell, glucose is metabolized to produce ATP. High concentration of ATP will inhibit ATP-dependent potassium channels (ABCC8), which depolarizes the cell. Depolarization causes opening of voltage-gated calcium channels, allowing calcium to enter cell. High intracellular calcium subsequently stimulate vesicle exocytosis and insulin secretion. Glibenclamide stimulates insulin secretion by directly inhibiting ATP-dependent potassium channels.

## Proteins
ATP-binding cassette sub-family C member 8 (ABCC8, Q09428); Insulin (INS, P01308); Voltage-dependent calcium channel subunit alpha-2/delta-2 (CACNA2D2, Q9NY47); Voltage-dependent P/Q-type calcium channel subunit alpha-1A (CACNA1A, O00555); Solute carrier family 2, facilitated glucose transporter member 2 (SLC2A2, P11168); Voltage-dependent L-type calcium channel subunit beta-1 (CACNB1, Q02641)

## Metabolites
Adenosine triphosphate; Calcium; D-Glucose; Glyburide; Potassium

## Reactions and transport
1. Transport: Potassium [Cytoplasm] => Potassium [Extracellular Space]; transporter: ATP-binding cassette sub-family C member 8 (ABCC8)
2. Transport: D-Glucose [Extracellular Space] => D-Glucose [Cytoplasm]; transporter: Solute carrier family 2, facilitated glucose transporter member 2 (SLC2A2)
3. Transport: Insulin (INS) [Cytoplasm] => Insulin (INS) [Extracellular Space]
4. Transport: Calcium [Extracellular Space] => Calcium [Cytoplasm]; transporter: L type Calcium channel (CACNA2D2, CACNB1, CACNA1A)

## Regulation
Inhibition (-): Adenosine triphosphate [Cytoplasm]; ATP Inhibition of ABCC8; ATP-binding cassette sub-family C member 8 (ABCC8) [Cytoplasm]
Inhibition (-): Glyburide [Cell Membrane]; ATP-binding cassette sub-family C member 8 (ABCC8) [Cell Membrane]; Glibenclamide inhibition of ATP-binding cassette sub-family C member 8
Activation (+): Depolarization

## Linked pathways
Depolarization; Glycolysis (SMP0000040) via Adenosine triphosphate, D-Glucose; ATP Inhibition of ABCC8; Glibenclamide inhibition of ATP-binding cassette sub-family C member 8

## References
PMID 18220763, PMID 21671119, PMID 16554811, PMID 7716548, PMID 3399500, PMID 14702039, PMID 16641997, PMID 11176968, PMID 10049321, PMID 8898206, PMID 1385409